Cholesterol (part 5 of 5)
Mus musculus, Comparative Toxicogenomics Database, MeSH D002784

- [ginsenoside Rk1 affects glycolipid metabolic process] which results in decreased abundance of Cholesterol, in 3T3-L1 Cells (PMID 32535096)
- [ginsenoside Ro affects glycolipid metabolic process] which results in decreased abundance of Cholesterol, in 3T3-L1 Cells (PMID 32535096)
- [kukoamine B affects glycolipid metabolic process] which results in decreased abundance of Cholesterol, in 3T3-L1 Cells (PMID 32535096)
- [panaxadiol affects glycolipid metabolic process] which results in decreased abundance of Cholesterol, in 3T3-L1 Cells (PMID 32535096)
- Acetylcysteine inhibits the reaction [[bisphenol A co-treated with Dietary Fats co-treated with Cholesterol co-treated with Cholic Acid] affects inflammatory response], in Liver (PMID 35622622)
- [bisphenol A co-treated with Dietary Fats co-treated with Cholesterol co-treated with Cholic Acid] affects inflammatory response, in Liver (PMID 35622622)
- [2,4-Dichlorophenoxyacetic Acid co-treated with Glyphosate] promotes the reaction [[[lard co-treated with Cholesterol co-treated with Glucose co-treated with Sucrose co-treated with Fructose] affects spermatogenesis] which results in decreased Leydig cell proliferation], in Leydig Cells (PMID 37615203)
- 2,4-Dichlorophenoxyacetic Acid promotes the reaction [[[lard co-treated with Cholesterol co-treated with Glucose co-treated with Sucrose co-treated with Fructose] affects spermatogenesis] which results in decreased Leydig cell proliferation], in Leydig Cells (PMID 37615203)
- [[lard co-treated with Cholesterol co-treated with Glucose co-treated with Sucrose co-treated with Fructose] affects spermatogenesis] which results in decreased Leydig cell proliferation, in Leydig Cells (PMID 37615203)
- [4-(2-(2-chloro-4-((5-cyclopropyl-3-(2,6-dichlorophenyl)-4-isoxazolyl)methoxy)phenyl)cyclopropyl)benzoic acid results in increased lipid homeostasis] which results in decreased abundance of Cholesterol, in Liver (PMID 22918042)
- [Cholesterol, Dietary results in decreased lipid homeostasis] which results in increased abundance of Cholesterol, in Plasma (PMID 22771189)
- [[Dietary Carbohydrates deficiency co-treated with Amino Acids, Peptides, and Proteins] results in decreased lipid homeostasis] which results in increased abundance of Cholesterol, in Plasma (PMID 22771189)
- [[Dietary Fats co-treated with Dietary Sucrose] results in decreased lipid homeostasis] which results in increased abundance of Cholesterol, in Liver (PMID 21462320)
- [[Dietary Fats co-treated with Dietary Sucrose] results in decreased lipid homeostasis] which results in increased abundance of Cholesterol, in Plasma (PMID 21462320)
- [Dietary Fats results in decreased lipid homeostasis] which results in increased abundance of Cholesterol, in Plasma (PMID 26655953)
- [GW 4064 results in increased lipid homeostasis] which results in decreased abundance of Cholesterol, in Serum (PMID 23371517)
- obeticholic acid inhibits the reaction [[Dietary Fats results in decreased lipid homeostasis] which results in increased abundance of Cholesterol], in Plasma (PMID 26655953)
- [obeticholic acid results in increased lipid homeostasis] which results in decreased abundance of Cholesterol, in Plasma (PMID 22918042)
- [obeticholic acid results in increased lipid homeostasis] which results in decreased abundance of Cholesterol, in Liver (PMID 22918042)
- Quercetin inhibits the reaction [[[Dietary Fats co-treated with Dietary Sucrose] results in decreased lipid homeostasis] which results in increased abundance of Cholesterol], in Liver (PMID 21462320)
- Quercetin inhibits the reaction [[[Dietary Fats co-treated with Dietary Sucrose] results in decreased lipid homeostasis] which results in increased abundance of Cholesterol], in Plasma (PMID 21462320)
- [WAY-362450 results in increased lipid homeostasis] which results in decreased abundance of Cholesterol, in Liver (PMID 22918042)
- [2,3,7,8-tetrachlorodibenzofuran affects lipid metabolic process] which results in increased abundance of Cholesterol, in Liver (PMID 39140734)
- Acetylcysteine inhibits the reaction [[[bisphenol A co-treated with Dietary Fats co-treated with Cholesterol co-treated with Cholic Acid] affects lipid metabolic process] which results in increased abundance of Lipids], in Liver (PMID 35622622)
- AHR protein affects the reaction [[2,3,7,8-tetrachlorodibenzofuran affects lipid metabolic process] which results in increased abundance of Cholesterol], in Liver (PMID 39140734)
- [[Air Pollutants results in increased abundance of Particulate Matter] which affects lipid metabolic process] which results in increased abundance of Cholesterol, in Liver (PMID 36858098)
- [[bisphenol A co-treated with Dietary Fats co-treated with Cholesterol co-treated with Cholic Acid] affects lipid metabolic process] which results in increased abundance of Lipids, in Liver (PMID 35622622)
- Clioquinol inhibits the reaction [[Copper co-treated with Cholesterol] results in increased lipid oxidation], in Brain (PMID 25856695)
- Clioquinol inhibits the reaction [[[Copper co-treated with Cholesterol] results in increased lipid oxidation] which results in increased abundance of Thiobarbituric Acid Reactive Substances], in Brain (PMID 25856695)
- [Copper co-treated with Cholesterol] results in increased lipid oxidation, in Brain (PMID 25856695)
- [[Copper co-treated with Cholesterol] results in increased lipid oxidation] which results in increased abundance of Thiobarbituric Acid Reactive Substances, in Brain (PMID 25856695)
- [perfluorodecanoic acid results in increased negative regulation of bile acid biosynthetic process] which results in increased abundance of Cholesterol, in Liver (PMID 38181850)
- [3-(1-azepanylsulfonyl)-N-(3-bromphenyl)benzamide results in increased negative regulation of cholesterol biosynthetic process] which results in decreased abundance of Cholesterol, in Hippocampus (PMID 21370928)
- [3-(1-azepanylsulfonyl)-N-(3-bromphenyl)benzamide results in increased negative regulation of cholesterol biosynthetic process] which results in decreased abundance of Cholesterol, in Neurons, Cell Line, Tumor (PMID 21370928)
- [alisol B 23-acetate results in increased negative regulation of cholesterol biosynthetic process] which results in decreased abundance of Cholesterol, in Plasma (PMID 33234731)
- [Rosuvastatin Calcium results in increased negative regulation of cholesterol biosynthetic process] which results in decreased abundance of Cholesterol, in Serum (PMID 32771489)
- [[[Air Pollutants results in increased abundance of Particulate Matter] which results in increased abundance of Magnetite Nanoparticles] which results in increased negative regulation of cholesterol efflux] which results in increased abundance of Cholesterol, in RAW 264.7 Cells (PMID 35913497)
- [mevastatin results in increased negative regulation of lipid transport] which results in decreased export of Cholesterol, in Macrophages, Cell Line (PMID 16415093)
- [pitavastatin results in increased negative regulation of lipid transport] which results in decreased export of Cholesterol, in Macrophages, Cell Line (PMID 16415093)
- Amitriptyline inhibits the reaction [Cholesterol analog results in increased NLRP3 inflammasome complex assembly], in Carotid Arteries, Endothelial Cells, Cells, Cultured (PMID 28633109)
- Cholesterol analog results in increased NLRP3 inflammasome complex assembly, in Carotid Arteries, Endothelial Cells, Cells, Cultured (PMID 28633109)
- SMPD1 protein affects the reaction [Cholesterol analog results in increased NLRP3 inflammasome complex assembly], in Carotid Arteries, Endothelial Cells, Cells, Cultured (PMID 28633109)
- Cholesterol inhibits the reaction [Cadmium Chloride results in increased positive regulation of cell death], in Liver, Hepatocytes (PMID 29486218)
- [alisol B 23-acetate results in decreased positive regulation of cholesterol biosynthetic process] which results in decreased abundance of Cholesterol, in Liver, Blood (PMID 32739470)
- [[Dietary Fats co-treated with Dietary Sucrose] results in increased positive regulation of cholesterol biosynthetic process] which results in increased abundance of Cholesterol, in Serum (PMID 36511616)
- [mevastatin results in decreased positive regulation of cholesterol biosynthetic process] which results in decreased abundance of Cholesterol (PMID 16330322)
- [NB 598 results in decreased positive regulation of cholesterol biosynthetic process] which results in decreased abundance of Cholesterol (PMID 16330322)
- [Ro 48-8071 results in decreased positive regulation of cholesterol biosynthetic process] which results in decreased abundance of Cholesterol (PMID 16330322)
- [alisol B 23-acetate results in increased positive regulation of cholesterol efflux] which results in decreased abundance of Cholesterol, in Liver, Plasma (PMID 35523117)
- Buthionine Sulfoximine promotes the reaction [[Cholesterol co-treated with Sodium Cholate] results in increased positive regulation of cholesterol import], in Liver (PMID 37051633)
- S-ethyl glutathione inhibits the reaction [Buthionine Sulfoximine promotes the reaction [[Cholesterol co-treated with Sodium Cholate] results in increased positive regulation of cholesterol import]], in Liver (PMID 37051633)
- Cadmium Chloride promotes the reaction [Cholesterol results in increased positive regulation of cholesterol storage], in Liver, Hepatocytes (PMID 29486218)
- Cholesterol results in increased positive regulation of cholesterol storage, in Liver, Hepatocytes (PMID 29486218)
- Sirolimus inhibits the reaction [Cadmium Chloride promotes the reaction [Cholesterol results in increased positive regulation of cholesterol storage]], in Liver, Hepatocytes (PMID 29486218)
- Sirolimus inhibits the reaction [Cholesterol results in increased positive regulation of cholesterol storage], in Liver, Hepatocytes (PMID 29486218)
- Trehalose inhibits the reaction [Cadmium Chloride promotes the reaction [Cholesterol results in increased positive regulation of cholesterol storage]], in Liver, Hepatocytes (PMID 29486218)
- Trehalose inhibits the reaction [Cholesterol results in increased positive regulation of cholesterol storage], in Liver, Hepatocytes (PMID 29486218)
- [obeticholic acid results in increased positive regulation of cholesterol transport] which results in increased abundance of Cholesterol, in Feces (PMID 22918042)
- Buthionine Sulfoximine promotes the reaction [[Cholesterol co-treated with Sodium Cholate] results in increased positive regulation of inflammatory response], in Liver (PMID 37051633)
- [Cholesterol co-treated with Sodium Cholate] results in increased positive regulation of inflammatory response, in Liver (PMID 37051633)
- S-ethyl glutathione inhibits the reaction [Buthionine Sulfoximine promotes the reaction [[Cholesterol co-treated with Sodium Cholate] results in increased positive regulation of inflammatory response]], in Liver (PMID 37051633)
- S-ethyl glutathione inhibits the reaction [[Cholesterol co-treated with Sodium Cholate] results in increased positive regulation of inflammatory response], in Liver (PMID 37051633)
- Acetylcysteine inhibits the reaction [[[bisphenol A co-treated with Dietary Fats co-treated with Cholesterol co-treated with Cholic Acid] affects positive regulation of insulin secretion] which results in increased abundance of Insulin], in Serum (PMID 35622622)
- [[bisphenol A co-treated with Dietary Fats co-treated with Cholesterol co-treated with Cholic Acid] affects positive regulation of insulin secretion] which results in increased abundance of Insulin, in Serum (PMID 35622622)
- [22-hydroxycholesterol co-treated with Alitretinoin] inhibits the reaction [[8-((4-chlorophenyl)thio)cyclic-3',5'-AMP results in increased positive regulation of lipid transport] which results in increased export of Cholesterol], in Macrophages, Cell Line (PMID 16415093)
- [22-hydroxycholesterol co-treated with Alitretinoin] inhibits the reaction [[8-((4-chlorophenyl)thio)cyclic-3',5'-AMP results in increased positive regulation of lipid transport] which results in increased export of Cholesterol], in Macrophages, Peritoneal, Cells, Cultured (PMID 16415093)
- 22-hydroxycholesterol inhibits the reaction [mevastatin inhibits the reaction [[8-((4-chlorophenyl)thio)cyclic-3',5'-AMP results in increased positive regulation of lipid transport] which results in increased export of Cholesterol]], in Macrophages, Cell Line (PMID 16415093)
- [8-((4-chlorophenyl)thio)cyclic-3',5'-AMP results in increased positive regulation of lipid transport] which results in increased export of Cholesterol, in Macrophages, Cell Line (PMID 16415093)
- [8-((4-chlorophenyl)thio)cyclic-3',5'-AMP results in increased positive regulation of lipid transport] which results in increased export of Cholesterol, in Macrophages, Peritoneal, Cells, Cultured (PMID 16415093)
- Cholesterol, LDL inhibits the reaction [[8-((4-chlorophenyl)thio)cyclic-3',5'-AMP results in increased positive regulation of lipid transport] which results in increased export of Cholesterol], in Macrophages, Cell Line (PMID 16415093)
- Cholesterol, LDL inhibits the reaction [[8-((4-chlorophenyl)thio)cyclic-3',5'-AMP results in increased positive regulation of lipid transport] which results in increased export of Cholesterol], in Macrophages, Peritoneal, Cells, Cultured (PMID 16415093)
- kuwanon G inhibits the reaction [[malondialdehyde-low density lipoprotein, human results in increased positive regulation of lipid transport] which results in increased uptake of Cholesterol], in RAW 264.7 Cells (PMID 29355567)
- [malondialdehyde-low density lipoprotein, human results in increased positive regulation of lipid transport] which results in increased uptake of Cholesterol, in RAW 264.7 Cells (PMID 29355567)
- Mevalonic Acid inhibits the reaction [mevastatin inhibits the reaction [[8-((4-chlorophenyl)thio)cyclic-3',5'-AMP results in increased positive regulation of lipid transport] which results in increased export of Cholesterol]], in Macrophages, Cell Line (PMID 16415093)
- mevastatin inhibits the reaction [[8-((4-chlorophenyl)thio)cyclic-3',5'-AMP results in increased positive regulation of lipid transport] which results in increased export of Cholesterol], in Macrophages, Cell Line (PMID 16415093)
- mevastatin inhibits the reaction [[8-((4-chlorophenyl)thio)cyclic-3',5'-AMP results in increased positive regulation of lipid transport] which results in increased export of Cholesterol], in Macrophages, Peritoneal, Cells, Cultured (PMID 16415093)
- pitavastatin inhibits the reaction [[8-((4-chlorophenyl)thio)cyclic-3',5'-AMP results in increased positive regulation of lipid transport] which results in increased export of Cholesterol], in Macrophages, Cell Line (PMID 16415093)
- pitavastatin inhibits the reaction [[8-((4-chlorophenyl)thio)cyclic-3',5'-AMP results in increased positive regulation of lipid transport] which results in increased export of Cholesterol], in Macrophages, Peritoneal, Cells, Cultured (PMID 16415093)
- Amitriptyline inhibits the reaction [Cholesterol analog results in increased positive regulation of membrane permeability], in Carotid Arteries, Endothelial Cells, Cells, Cultured (PMID 28633109)
- Cholesterol analog results in increased positive regulation of membrane permeability, in Carotid Arteries, Endothelial Cells, Cells, Cultured (PMID 28633109)
- SMPD1 protein inhibits the reaction [Cholesterol analog results in increased positive regulation of membrane permeability], in Carotid Arteries, Endothelial Cells, Cells, Cultured (PMID 28633109)
- Butyrates inhibits the reaction [Cholesterol results in increased positive regulation of NLRP3 inflammasome complex assembly], in Endothelial Cells, Cell Line, Tumor (PMID 29475132)
- Cholesterol results in increased positive regulation of NLRP3 inflammasome complex assembly, in Macrophages, Cells, Cultured (PMID 24475307)
- Cholesterol results in increased positive regulation of NLRP3 inflammasome complex assembly, in Endothelial Cells, Cell Line, Tumor (PMID 29475132)
- [Cholesterol results in increased positive regulation of NLRP3 inflammasome complex assembly] which results in increased expression of IL1B protein, in Macrophages, Cells, Cultured (PMID 24475307)
- PYCARD gene mutant form affects the reaction [[Cholesterol results in increased positive regulation of NLRP3 inflammasome complex assembly] which results in increased expression of IL1B protein], in Macrophages, Cells, Cultured (PMID 24475307)
- PYCARD gene mutant form inhibits the reaction [Cholesterol results in increased positive regulation of NLRP3 inflammasome complex assembly], in Macrophages, Cells, Cultured (PMID 24475307)
- Cholesterol results in increased positive regulation of peptidyl-threonine phosphorylation, in Liver, Hepatocytes (PMID 29486218)
- Buthionine Sulfoximine promotes the reaction [[Cholesterol co-treated with Sodium Cholate] results in increased positive regulation of reactive oxygen species biosynthetic process], in Liver (PMID 37051633)
- Cholesterol results in increased positive regulation of reactive oxygen species biosynthetic process, in Liver, Hepatocytes (PMID 29486218)
- S-ethyl glutathione inhibits the reaction [Buthionine Sulfoximine promotes the reaction [[Cholesterol co-treated with Sodium Cholate] results in increased positive regulation of reactive oxygen species biosynthetic process]], in Liver (PMID 37051633)
- Cadmium Chloride promotes the reaction [Cholesterol results in increased positive regulation of sequestering of triglyceride], in Liver, Hepatocytes (PMID 29486218)
- Cholesterol results in increased positive regulation of sequestering of triglyceride, in Liver, Hepatocytes (PMID 29486218)
- Sirolimus inhibits the reaction [Cadmium Chloride promotes the reaction [Cholesterol results in increased positive regulation of sequestering of triglyceride]], in Liver, Hepatocytes (PMID 29486218)
- Sirolimus inhibits the reaction [Cholesterol results in increased positive regulation of sequestering of triglyceride], in Liver, Hepatocytes (PMID 29486218)
- Trehalose inhibits the reaction [Cadmium Chloride promotes the reaction [Cholesterol results in increased positive regulation of sequestering of triglyceride]], in Liver, Hepatocytes (PMID 29486218)
- Trehalose inhibits the reaction [Cholesterol results in increased positive regulation of sequestering of triglyceride], in Liver, Hepatocytes (PMID 29486218)
- Clioquinol inhibits the reaction [[Copper co-treated with Cholesterol] results in decreased positive regulation of superoxide dismutase activity], in Brain (PMID 25856695)
- [Copper co-treated with Cholesterol] results in decreased positive regulation of superoxide dismutase activity, in Brain (PMID 25856695)
- Amitriptyline inhibits the reaction [Cholesterol analog results in increased protein localization], in Carotid Arteries, Endothelial Cells, Cells, Cultured (PMID 28633109)
- Cholesterol analog results in increased protein localization, in Carotid Arteries, Endothelial Cells, Cells, Cultured (PMID 28633109)
- SMPD1 protein affects the reaction [Cholesterol analog results in increased protein localization], in Carotid Arteries, Endothelial Cells, Cells, Cultured (PMID 28633109)
- Cadmium Chloride inhibits the reaction [Cholesterol results in increased protein oxidation], in Liver, Hepatocytes (PMID 29486218)
- Cholesterol results in increased protein oxidation, in Liver, Hepatocytes (PMID 29486218)
- [Anticholesteremic Agents affects regulation of bile acid biosynthetic process] which results in decreased abundance of Cholesterol, in Liver (PMID 28275691)
- 2-chloro-5-nitrobenzanilide inhibits the reaction [gypenoside LXXV affects the reaction [[LEPR gene mutant form affects regulation of cholesterol metabolic process] which results in increased abundance of Cholesterol]], in Serum (PMID 35192202)
- [dicyclohexyl phthalate affects regulation of cholesterol metabolic process] which results in increased abundance of Cholesterol, in Plasma (PMID 34851150)
- [Dietary Fats affects regulation of cholesterol metabolic process] which results in increased abundance of Cholesterol, in Liver (PMID 36234935)
- [diisononyl phthalate affects regulation of cholesterol metabolic process] which affects the abundance of Cholesterol, in Plasma (PMID 31577137)
- [Glucose affects regulation of cholesterol metabolic process] which results in increased abundance of Cholesterol, in Kidney Tubules, Epithelial Cells, Cell Line (PMID 34485530)
- gypenoside LXXV affects the reaction [[LEPR gene mutant form affects regulation of cholesterol metabolic process] which results in increased abundance of Cholesterol], in Serum (PMID 35192202)
- morroniside inhibits the reaction [[Glucose affects regulation of cholesterol metabolic process] which results in increased abundance of Cholesterol], in Kidney Tubules, Epithelial Cells, Cell Line (PMID 34485530)
- morroniside inhibits the reaction [[Palmitic Acid affects regulation of cholesterol metabolic process] which results in increased abundance of Cholesterol], in Kidney Tubules, Epithelial Cells, Cell Line (PMID 34485530)
- [Palmitic Acid affects regulation of cholesterol metabolic process] which results in increased abundance of Cholesterol, in Kidney Tubules, Epithelial Cells, Cell Line (PMID 34485530)
- [Polystyrenes affects regulation of cholesterol metabolic process] which results in increased abundance of Cholesterol, in Liver (PMID 38291899)
- PPARGC1A affects the reaction [morroniside inhibits the reaction [[Glucose affects regulation of cholesterol metabolic process] which results in increased abundance of Cholesterol]], in Kidney Tubules, Epithelial Cells, Cell Line (PMID 34485530)
- PPARGC1A affects the reaction [morroniside inhibits the reaction [[Palmitic Acid affects regulation of cholesterol metabolic process] which results in increased abundance of Cholesterol]], in Kidney Tubules, Epithelial Cells, Cell Line (PMID 34485530)
- torularhodin inhibits the reaction [[Dietary Fats affects regulation of cholesterol metabolic process] which results in increased abundance of Cholesterol], in Liver (PMID 36234935)
- [Dietary Fats results in decreased regulation of circadian rhythm] which affects the abundance of Cholesterol, in Plasma (PMID 25640840)
- Resveratrol inhibits the reaction [[Dietary Fats results in decreased regulation of circadian rhythm] which affects the abundance of Cholesterol], in Plasma (PMID 25640840)
- [lard co-treated with Cholesterol co-treated with Glucose co-treated with Sucrose co-treated with Fructose] affects spermatogenesis, in Testis (PMID 37615203)
- Cholesterol inhibits the reaction [Nicotine results in decreased T cell differentiation in thymus], in Thymus Gland, T-Lymphocytes, Regulatory (PMID 31629012)
- [2,4-Dichlorophenoxyacetic Acid co-treated with Glyphosate co-treated with lard co-treated with Cholesterol co-treated with Glucose co-treated with Sucrose co-treated with Fructose] affects testosterone biosynthetic process, in Serum (PMID 37615203)
- [[2,4-Dichlorophenoxyacetic Acid co-treated with Glyphosate co-treated with lard co-treated with Cholesterol co-treated with Glucose co-treated with Sucrose co-treated with Fructose] affects testosterone biosynthetic process] which results in decreased abundance of Testosterone, in Serum (PMID 37615203)
- [2,4-Dichlorophenoxyacetic Acid co-treated with lard co-treated with Cholesterol co-treated with Glucose co-treated with Sucrose co-treated with Fructose] affects testosterone biosynthetic process, in Serum (PMID 37615203)
- [[2,4-Dichlorophenoxyacetic Acid co-treated with lard co-treated with Cholesterol co-treated with Glucose co-treated with Sucrose co-treated with Fructose] affects testosterone biosynthetic process] which results in decreased abundance of Testosterone, in Serum (PMID 37615203)
